UxuR regulon
Bacillus halodurans C-125, RegPrecise 3

Biological process: Glucuronate utilization
Effector: Aldotetraouronic acid
Regulator family: GntR/Others
Regulator locus tag: BH1062
Regulog: UxuR - Bacillales
Regulator type: Transcription factor
Regulation mode: repressor
Size: 6 genes in 2 operons
Method: comparative genomics reconstruction; positions are relative to the first gene's start codon

Regulated operons:
Operon BH1064-BH1065-BH1066-uxuB-xynB
  Site: CTACCATACTAGTATGATTA at -186 (score 6.1)
  BH1064: Putative aldotetraouronic acid ABC transporter, substrate-binding protein
  BH1065: Putative aldotetraouronic acid ABC transporter, permease component
  BH1066: Putative aldotetraouronic acid ABC transporter, permease component
  uxuB (BH1067): D-mannonate oxidoreductase (EC 1.1.1.57)
  xynB (BH1068): Beta-xylosidase
Operon uxuA
  Site: TATGTATACTAGTATGGTTA at -45 (score 5.6)
  uxuA (BH1063): Mannonate dehydratase (EC 4.2.1.8)
